Text mining of the figure suggests these Homo sapiens genes: MAPK9, MAPK8, MAPK12, MAPK10, TYK2, MAPK13, IL6, MAPK11, MAPK1, JAK3, MAPK3, STAT3, MAPK14, JAK2, JAK1

Caption: Model for IL-6/Stat3 signaling pathway. IL-6 binds to its soluble receptor, sIL-6r, which binds to the gp130 receptor, resulting in the activation of Janus kinase (JAK). This leads to activation of the MAPK pathway and activation of Stat3 by tyrosine (Y) phosphorylation. Dimerized Stat3 is able to translocate into the nucleus and activate gene transcription. In the liver, this process promotes liver regeneration, the acute-phase response, and hepatoprotection against Fas and toxic damage. P, phosphate.
Paper: Hepatoprotection via the IL-6/Stat3 pathway. Rebecca Taub. J Clin Invest. 2003 Oct 1;112(7):978-980. PMC198534, F1
Pathway figure: IL-6/Stat3 signaling pathway
